Microbial Technologies Employed for Biodegradation of Neonicotinoids in the Agroecosystem
Microbial Technologies Employed for Biodegradation of Neonicotinoids in the Agroecosystem. Sajjad Ahmad, et al. Front Microbiol. 2021;12:759439. PMC8675359, F3

Microbial metabolic pathway of imidacloprid and their intermediate products.
